EC 3.4.21.45: complement factor I (BRENDA) (part 3 of 3)
Reaction: Inactivates complement subcomponents C3b, iC3b and C4b by proteolytic cleavage

Protein in Cynoglossus semilaevis: cfi (A0A0H4CX09) [Xiang 2015]
Natural substrates and products in Cynoglossus semilaevis: complement component C3b + H2O -> ? [Xiang 2015]; complement component C4b + H2O -> ? [Xiang 2015]
Function in Cynoglossus semilaevis: physiological function (the enzyme plays an important role in Cynoglossus semilaevis immunity and shows broad-spectrum antimicrobial activities against the Gram-positive bacteria Staphylococcus aureus and the Gram-negative bacteria Escherichia coli, Pseudomonas aeruginosa and Shewanella putrefaciens) [Xiang 2015]
Expression in Cynoglossus semilaevis: up-regulated (enzyme expression is increased after challenge with Vibrio anguillarum) [Xiang 2015]
Source tissue in Cynoglossus semilaevis: blood [Xiang 2015]; brain (lowest expression) [Xiang 2015]; gill [Xiang 2015]; head kidney [Xiang 2015]; heart [Xiang 2015]; intestine (high expression) [Xiang 2015]; liver (predominant expression) [Xiang 2015]; muscle [Xiang 2015]; ovary (high expression) [Xiang 2015]; skin [Xiang 2015]; spleen [Xiang 2015]; stomach (lowest expression) [Xiang 2015]; trunk kidney (lowest expression) [Xiang 2015]
Subunits in Cynoglossus semilaevis: x * 69230, mature protein, calculated from amino acid sequence [Xiang 2015]; x * 71000, His6-tagged enzyme, SDS-PAGE [Xiang 2015]; x * 72280, calculated from amino acid sequence [Xiang 2015]
pI in Cynoglossus semilaevis: 7.1 (calculated from amino acid sequence) [Xiang 2015]
Cloning in Cynoglossus semilaevis: expressed in Escherichia coli BL21(DE3) cells [Xiang 2015]
Purification in Cynoglossus semilaevis: His Trap column chromatography [Xiang 2015]
Renaturation in Cynoglossus semilaevis: dialysis with from 6 to 0 M urea [Xiang 2015]
Names used in Cynoglossus semilaevis: CFI [Xiang 2015]

Protein in Mus musculus: studied in [Minta 1996, Wang 2008]; Cfi (Q61129) [Rose 2008]
Natural substrates and products in Mus musculus: complement component C3b + H2O -> ? [Minta 1996]; complement component C4b + H2O -> ? [Minta 1996]; complement component C3b + H2O -> complement component C3c + ? [Rose 2008]
Substrates and products in Mus musculus: complement component C3b + H2O -> complement component C3c + ? (studies on membranoproliferative glomerulonephritis, potential relation to complement factor I analyzed) [Rose 2008]; complement component C3b + H2O -> inactivated C3b + ? [Wang 2008]
Cofactors in Mus musculus: factor H [Wang 2008]
Inhibitors (-) in Mus musculus: amyloid beta (production of inactivated C3b is significantly decreased when C3b and factor H are incubated with eyes from neprilysin gene-disrupted mice, which leads to an increased deposition of amyloid beta, compared with when C3b and factor H are incubated with eyes from wild-type mice) [Wang 2008]
Specific activity in Mus musculus: complement component C3 level measured in plasma, glomerular complement component C3 staining and complement profile in mice with deficiency of complement factor I indicated [Rose 2008]
Source tissue in Mus musculus: plasma (renal transplantation studies of mice included) [Rose 2008]; eye (RPE-Bruch's membrane-choriocapillaris complex from eyes of 12-month-old neprilysin gene-disrupted mice and age-matched wild-type mice) [Wang 2008]
Post-translational modification in Mus musculus: side-chain modification (glycoprotein) [Minta 1996]; side-chain modification (most of the six potential N-glycosylation acceptance sites are utilized in the mouse protein) [Minta 1996]
Subunits in Mus musculus: dimer (1 * 27000 + 1 * 37500, calculation from nucleotide sequence) [Minta 1996]; heterodimer [Rose 2008]
Molecular weight in Mus musculus: 27000 Da (1 * 27000 + 1 * 37500, calculation from nucleotide sequence) [Minta 1996]; 37500 Da (1 * 27000 + 1 * 37500, calculation from nucleotide sequence) [Minta 1996]; 88000 Da (SDS-PAGE, nonreducing conditions, detection of murine complement factor I by using a crossreactive polyclonal goat antibody against human complement factor I) [Rose 2008]
Cloning in Mus musculus: expressed in Escherichia coli, generation of mice strains deficient of complement factor I [Rose 2008]
Purification in Mus musculus: gel filtration [Rose 2008]
Application in Mus musculus: medicine (studies on inflammatory kidney disease membranoproliferative glomerulonephritis type II (MPGN2)) [Rose 2008]; medicine (amyloid beta activates the complement system within drusen by blocking the function of factor I leading to a low-grade, chronic inflammation in subretinal tissues) [Wang 2008]
Names used in Mus musculus: factor I [Wang 2008]

Protein in Rattus norvegicus: studied in [Davis III 1984, Schlaf 1999]
Natural substrates and products in Rattus norvegicus: complement component C3b + H2O -> ? (enzyme is involved in the regulation of complement activation, it catalyzes the limited proteolysis of the alpha-chains of complement component C4b and complement component C4b) [Davis III 1984]; complement component C4b + H2O -> ? (enzyme is involved in the regulation of complement activation, it catalyzes the limited proteolysis of the alpha chains of complement component C4b and C4b) [Davis III 1984]; complement component C3b + H2O -> ? (cleavage of three peptide bonds in the alpha chain of complement component C3b, thereby inactivating this protein) [Schlaf 1999]; complement component C4b + H2O -> ? (cleavage of two peptide bonds in the alpha chain of complement component C4b, thereby inactivating this protein) [Schlaf 1999]
Substrates and products in Rattus norvegicus: complement component C3b + H2O -> complement component C3c + ? [Davis III 1984]; complement component C4b + H2O -> complement component C4c + C4d [Davis III 1984]; complement component C3b + H2O -> complement component C3c + ? (cleavage of three peptide bonds in the alpha-chain of complement component C3b) [Schlaf 1999]; complement component C4b + H2O -> complement component C4c + C4d (cleavage of two peptide bonds in the alpha chain of C4b) [Schlaf 1999]
Activators (+) in Rattus norvegicus: C4-binding protein (required for hydrolysis of C4b) [Davis III 1984]; factor H (required for hydrolysis of C3b) [Davis III 1984]
Source tissue in Rattus norvegicus: serum [Davis III 1984]; hepatocyte (only isolated hepatocytes but neither Kupffer cells, hepatic stellate cells or sinusoidal endothelial cells express FI-specific mRNA) [Schlaf 1999]
Post-translational modification in Rattus norvegicus: side-chain modification (glycoprotein) [Davis III 1984]; side-chain modification (glycosylation of more than 20% of the total mass) [Schlaf 1999]
Subunits in Rattus norvegicus: dimer (1 * 28500 + 1 * 38000, calculation from nucleotide sequence) [Schlaf 1999]
Molecular weight in Rattus norvegicus: 28500 Da (1 * 28500 + 1 * 38000, calculation from nucleotide sequence) [Schlaf 1999]; 38000 Da (1 * 28500 + 1 * 38000, calculation from nucleotide sequence) [Schlaf 1999]

Protein in Ictalurus punctatus: C9D6Z5 (single-copied gene in the catfish genome) [Abernathy 2009]
Source tissue in Ictalurus punctatus: brain (expression shown by RT-PCR) [Abernathy 2009]; gill (expression shown by RT-PCR) [Abernathy 2009]; heart (expression shown by RT-PCR) [Abernathy 2009]; intestine (expression shown by RT-PCR) [Abernathy 2009]; kidney (expression shown by RT-PCR) [Abernathy 2009]; liver (cloned from liver cDNA) [Abernathy 2009]; complement factor I is expressed in various tissues [Abernathy 2009]; muscle (expression shown by RT-PCR) [Abernathy 2009]; ovary (expression shown by RT-PCR) [Abernathy 2009]; skin (expression shown by RT-PCR) [Abernathy 2009]; spleen (expression shown by RT-PCR) [Abernathy 2009]; stomach (expression shown by RT-PCR) [Abernathy 2009]
Cloning in Ictalurus punctatus: cloned in Escherichia coli [Abernathy 2009]
Names used in Ictalurus punctatus: complement factor I [Abernathy 2009]

Protein in Ginglymostoma cirratum: If-1 (B0LCZ7), If-2 (B0LCZ8), If-3 (B0LCZ9), If-4 (B0LD00) [Shin 2009]
Source tissue in Ginglymostoma cirratum: brain [Shin 2009]; kidney [Shin 2009]; liver (cloned from liver cDNA) [Shin 2009]; muscle [Shin 2009]
Cloning in Ginglymostoma cirratum: expressed in Escherichia coli [Shin 2009]
Names used in Ginglymostoma cirratum: complement factor I [Shin 2009]; GcIf-1 [Shin 2009]; GcIf-1 (single copy gene determined by Southern blot analysis) [Shin 2009]; GcIf-2 [Shin 2009]; GcIf-2 (single copy gene determined by Southern blot analysis) [Shin 2009]; GcIf-3 [Shin 2009]; GcIf-3 (single copy gene determined by Southern blot analysis) [Shin 2009]; GcIf-4 [Shin 2009]; GcIf-4 (single copy gene determined by Southern blot analysis) [Shin 2009]

Protein in Nipah henipavirus: studied in [Johnson 2015]
Natural substrates and products in Nipah henipavirus: complement component C3b + H2O -> ? [Johnson 2015]
Substrates and products in Nipah henipavirus: complement component C3b + H2O -> complement component iC3b + ? (Nipah virus-dependent inactivation of C3b only occurs with the cofactors factor H and soluble CR1 but not with CD46. When factor I is coupled with factor H, this cleavage can occur at two possible sites in the alpha' chain: R1281 and R1298, sites 1 and 2. In the presence of CR1, factor I can cleave the alpha' chain at sites 1 and 2 but also at an additional site at R932) [Johnson 2015]; no activity with complement component C4b [Johnson 2015]
Activators (+) in Nipah henipavirus: complement component CR1 (soluble, required for activity, dependent on) [Johnson 2015]; factor H (required for activity, dependent on) [Johnson 2015]; Nipah virus-dependent inactivation of C3b only occurs with the cofactors factor H and soluble CR1 but not with CD46 in vitro [Johnson 2015]
Function in Nipah henipavirus: the Nipah virus is completely resistant to in vitro neutralization by normal human serum [Johnson 2015]; physiological function (the factor I activity in Nipah virus inhibits human complement pathways through cleavage of C3b) [Johnson 2015]
Source tissue in Nipah henipavirus: Nipah virus-associated factor I-like activity that cleaves C3b can be derived from the infected HeLa cells [Johnson 2015]
pH optimum in Nipah henipavirus: 7.4 (assay at) [Johnson 2015]
Temperature optimum in Nipah henipavirus: 37 °C (assay at) [Johnson 2015]
Names used in Nipah henipavirus: factor I [Johnson 2015]; factor I-like activity [Johnson 2015]

Protein in Sus scrofa: studied in [Van den Berg 1997, Nakahata 2008]
Substrates and products in Sus scrofa: complement component C3b + H2O -> complement component C3c + ? [Van den Berg 1997]; can be expressed on xenogeneic cell membranes [Nakahata 2008]
Activators (+) in Sus scrofa: JM4C8-Ag (purification of the pig analogue of human membrane cofactor protein, CD46/MCP, which has cofactor activity for cleavage of human and pig C3b) [Van den Berg 1997]
Localisation in Sus scrofa: membrane (surface-bound form of the serine protease domain) [Nakahata 2008]
Source tissue in Sus scrofa: liver [Nakahata 2008]; plasma [Nakahata 2008]
Post-translational modification in Sus scrofa: glycoprotein (N-glycosylation sites are Asn-73, 421, 493 and 535, and a O-glycosylation sites is Thr-36. Has little species-specificity like human factor I, according to the relatively high homology of the AA sequences in the serine protease region, in comparison with those of membrane complement regulatory proteins) [Nakahata 2008]
Cloning in Sus scrofa: serine protease region of factor I flanked by the Xho I site and cloned into vector pCXN2L/FLAG-PI. Plasmid transformed into Escherichia coli C600 and amplified. Expression in CHO cells [Nakahata 2008]
Application in Sus scrofa: medicine (the serine protease domain of pig factor I indicates that the serine protease functions not only in pig serum, but in human and other serum, as well. Therefore, pig factor I may be considered a substitute for human factor I for the function of serine protease during the treatment of hepatic failure) [Nakahata 2008]
Names used in Sus scrofa: factor I [Nakahata 2008]

Protein in Cavia porcellus: studied in [Davis III 1984]
Natural substrates and products in Cavia porcellus: complement component C3b + H2O -> ? (enzyme is involved in the regulation of complement activation, it catalyzes the limited proteolysis of the alpha-chains of complement component C4b and complement component C4b) [Davis III 1984]; complement component C4b + H2O -> ? (enzyme is involved in the regulation of complement activation, it catalyzes the limited proteolysis of the alpha chains of complement component C4b and C4b) [Davis III 1984]
Substrates and products in Cavia porcellus: complement component C3b + H2O -> complement component C3c + ? [Davis III 1984]; complement component C4b + H2O -> complement component C4c + C4d [Davis III 1984]
Activators (+) in Cavia porcellus: C4-binding protein (required for hydrolysis of C4b) [Davis III 1984]; factor H (required for hydrolysis of C3b) [Davis III 1984]
Source tissue in Cavia porcellus: serum [Davis III 1984]
Post-translational modification in Cavia porcellus: side-chain modification (glycoprotein) [Davis III 1984]

Protein in Oncorhynchus mykiss: cfi (E7BAR3) [Anastasiou 2011]
Source tissue in Oncorhynchus mykiss: brain (low level of mRNA expression) [Anastasiou 2011]; intestine (high level of mRNA expression) [Anastasiou 2011]; liver (high level of mRNA expression) [Anastasiou 2011]; no expression detected in heart, kidney and spleen [Anastasiou 2011]
Post-translational modification in Oncorhynchus mykiss: glycoprotein (sequence contains three potential N-glycosylation sites) [Anastasiou 2011]; proteolytic modification (CFI mRNA is translated in both a heavy and light chain which is further cleaved at a tetrapeptide processing site) [Anastasiou 2011]
Subunits in Oncorhynchus mykiss: CFI mRNA is translated in both a heavy and light chain which is further cleaved at a tetrapeptide processing site. The light chain of trout CFI comprises the serine protease domain, which contains the catalytic triad, His380-Asp429-Ser525 residues, human CFI numbering, as well as the Asp519 residue located at the bottom of the specificity pocket. All these residues are identical by composition and position in all species tested [Anastasiou 2011]
Names used in Oncorhynchus mykiss: CFI [Anastasiou 2011]

Protein in Paralabrax nebulifer: sand bass [Kaidoh 1989]
Cofactors in Paralabrax nebulifer: a 380000 Da cofactor [Kaidoh 1989]
Metals and ions in Paralabrax nebulifer: Ca2+ (required) [Kaidoh 1989]
Activators (+) in Paralabrax nebulifer: a 380000 Da cofactor [Kaidoh 1989]
Inhibitors (-) in Paralabrax nebulifer: K-76COOH [Kaidoh 1989]
Source tissue in Paralabrax nebulifer: plasma [Kaidoh 1989]
Molecular weight in Paralabrax nebulifer: 155000 Da (gel filtration) [Kaidoh 1989]

Protein in Bos taurus: studied in [Kumar 2017]
Natural substrates and products in Bos taurus: complement component C4b + H2O -> ? [Kumar 2017]
Names used in Bos taurus: factor I [Kumar 2017]; plasma protease factor I [Kumar 2017]

Protein in Xenopus laevis: studied in [Kunnath-Muglia 1993]
Source tissue in Xenopus laevis: liver [Kunnath-Muglia 1993]

References:
[Davis III 1984] Davis III, A.E.; Alper, C.A. Factor I (C3b inactivator) the complement regulatory protease (1984), Methods Enzym. Anal. , 3rd Ed. (Bergmeyer, H. U. , ed. ), 5, 553-558.
[Kaidoh 1989] Kaidoh, T.; Gigli, I. Phylogeny of regulatory proteins of the complement system. Isolation and characterization of a C4b/C3b inhibitor and a cofactor from sand bass plasma (1989), J. Immunol., 142, 1605-1613.
[Schlaf 1999] Schlaf, G.; Rothermel, E.; Oppermann, M.; Schieferdecker, H.L.; Jungermann, K. Rat complement factor I: molecular cloning, sequencing and expression in tissue and isolated cells (1999), Immunology, 94, 464-474.
[Minta 1996] Minta, J.O.; Wong, M.J.; Kozak, C.A.; Kunnath-Muglia, L.M.; Goldberger, G. cDNA Cloning, sequencing and chromosomal assignment of the gene for mouse complement factor I (C3b/C4b inactivator): Identification of a species specific divergent segment in factor I (1996), Mol. Immunol., 33, 101-112.
[Kunnath-Muglia 1993] Kunnath-Muglia, L.M.; Chang, G.H.; Sim, R.B.; Day, A.J.; Ezekowitz, R.A.B. Characterization of Xenopus laevis complement factor I structure - conservation of modular structure except for an unusual insert not present in human factor (1993), Mol. Immunol., 30, 1249-1256.
[Van den Berg 1997] Van den Berg, C.W.; Perez de la Lastra, J.M.; Llanes, D.; Morgan, B.P. Purification and characterization of the pig analogue of human membrane cofactor protein (CD46/MCP) (1997), J. Immunol., 158, 1703-1709.
[Rose 2008] Rose, K.L.; Paixao-Cavalcante, D.; Fish, J.; Manderson, A.P.; Malik, T.H.; Bygrave, A.E.; Lin, T.; Sacks, S.H.; Walport, M.J.; Cook, H.T.; Botto, M.; Pickering, M.C. Factor I is required for the development of membranoproliferative glomerulonephritis in factor H-deficient mice (2008), J. Clin. Invest., 118, 608-618.
[Wang 2008] Wang, J.; Ohno-Matsui, K.; Yoshida, T.; Kojima, A.; Shimada, N.; Nakahama, K.; Safranova, O.; Iwata, N.; Saido, T.C.; Mochizuki, M.; Morita, I. Altered function of factor I caused by amyloid beta: implication for pathogenesis of age-related macular degeneration from Drusen (2008), J. Immunol., 181, 712-720.
[Nakahata 2008] Nakahata, K.; Matsunami, K.; Kobayashi, C.; Omori, T.; Xu, H.; Firdawes, S.; Fukuzawa, M.; Miyagawa, S. Analysis of the serine protease function of porcine factor I produced by liver cells for xenotransplantation (2008), Transpl. Immunol., 19, 30-36.
[Abernathy 2009] Abernathy, J.W.; Lu, J.; Liu, H.; Kucuktas, H.; Liu, Z. Molecular characterization of complement factor I reveals constitutive expression in channel catfish (2009), Fish Shellfish Immunol., 27, 529-534.
[Shin 2009] Shin, D.H.; Webb, B.M.; Nakao, M.; Smith, S.L. Characterization of shark complement factor I gene(s): genomic analysis of a novel shark-specific sequence (2009), Mol. Immunol., 46, 2299-2308.
[Anastasiou 2011] Anastasiou, V.; Mikrou, A.; Papanastasiou, A.; Zarkadis, I. The molecular identification of factor H and factor I molecules in rainbow trout provides insights into complement C3 regulation (2011), Fish Shellfish Immunol., 31, 491-499.
[Johnson 2015] Johnson, J.; Borisevich, V.; Rockx, B.; Parks, G. A novel factor I activity in Nipah virus inhibits human complement pathways through cleavage of C3b (2015), J. Virol., 89, 989-998.
[Xiang 2015] Xiang, J.; Li, X.; Chen, Y.; Lu, Y.; Yu, M.; Chen, X.; Zhang, W.; Zeng, Y.; Sun, L.; Chen, S.; Sha, Z. Complement factor I from flatfish half-smooth tongue (Cynoglossus semilaevis) exhibited anti-microbial activities (2015), Dev. Comp. Immunol., 53, 199-209 .
[Kumar 2017] Kumar, J.; Yadav, V.; Phulera, S.; Kamble, A.; Gautam, A.; Panwar, H.; Sahu, A. Species specificity of vaccinia virus complement control protein for the bovine classical pathway is governed primarily by direct interaction of its acidic residues with factor I (2017), J. Virol., 91, e00668-17 .